2-Quinolone (cpd03779) in ModelSEED biochemistry

formula C9H7NO, charge 0, mass 145.0; SMILES O=c1ccc2ccccc2[nH]1; InChIKey LISFMEBWQUVKPJ-UHFFFAOYSA-N

Synonyms: 2(1H)-Quinolinone; 2-Chinolinol; 2-Hydroxyquinoline; 2-Quinolinol; 2-quinolinone; Carbostyril; QUINOLIN-2(1H)-ONE; Quinolin-2(1H)-one

KEGG C06338, C06415; MetaCyc QUINOLIN-2-OL, QUINOLIN-21H-ONE; ChEBI 16365, 18289

Formed in:
- H2O + Quinoline + A <=> 2-Quinolone + AH2 (rxn39486)
- H2O + Quinoline + Acceptor <=> 2-Quinolone + Donor-H2 (rxn46995)
- H2O + Quinoline + Sulfur-Acceptors <=> 2 H+ + 2-Quinolone + Donor-H2 (rxn49162)
- 2-Quinolone <=> 2-Quinolone (rxn60779)
Consumed in:
- NADH + O2 + H+ + 2-Quinolone => NAD + 2,5,6-Trihydroxy-5,6-dihydroquinoline (rxn03497, EC 1.14.12.16)
- NADH + O2 + H+ + 2-Quinolone => H2O + NAD + Quinolin-2,8-diol (rxn03498, EC 1.14.13.61)